Acetyl-ACP (cpd11494) in ModelSEED biochemistry

formula C13H24N2O8PRS, charge -2, mass 399.0; SMILES *[NH2+][C@@H](COP(=O)([O-])OCC(C)(C)[C@@H](O)C(=O)NCCC(=O)NCCSC(C)=O)C(*)=O

Synonyms: Acetyl-[acyl-carrier protein]; O-(S-acetylpantetheine-4'-phosphoryl)-L-serine residue; O-(S-acetylpantetheine-4'-phosphoryl)-L-serine(1-) residue; acetyl-[ACP]; acetyl-[acyl-carrier protein]; acetylacylcarrier-protein; an acetyl-[acp]

KEGG C03939; MetaCyc ACETYL-ACP; ChEBI 78446; BiGG acACP

Formed in:
- Acetyl-CoA + ACP <=> CoA + Acetyl-ACP (rxn05349, EC 2.3.1.179, 2.3.1.180)
- Malonyl-acyl-carrierprotein- <=> CO2 + Acetyl-ACP (rxn08861, EC 2.3.1.-, 2.3.1.41)
- Acetyl-ACP [inside] <=> Acetyl-ACP [outside] (rxn13152)
- Malonyl-acyl-carrierprotein- + Biotinyl-[protein] <=> H+ + Acetyl-ACP + Carboxybiotinyl-[protein] (rxn14098, EC 2.1.3.10)
- ATP + Acetate + ACP <=> PPi + AMP + Acetyl-ACP (rxn16317, EC 6.2.1.35)
- Malonyl-acyl-carrierprotein- + N(6)-biotinyl-L-lysyl-[protein] <=> Acetyl-ACP + N(6)-carboxybiotinyl-L-lysyl-[protein] (rxn49523)
- Acetyl-CoA + apo-ACP <=> Adenosine 3-5-bisphosphate + Acetyl-ACP (rxn52310)
Consumed in:
- Malonyl-acyl-carrierprotein- + Acetyl-ACP <=> CO2 + Acetoacetyl-ACP + ACP (rxn05347, EC 2.3.1.179, 2.3.1.180)
- 6 NADPH + 6 H+ + 3 Malonyl-acyl-carrierprotein- + Acetyl-ACP <=> 3 H2O + 6 NADP + 3 CO2 + Octanoyl-ACP + 3 ACP (rxn09422)
- Acetyl-ACP + Epimerized Alginate Dimer <=> ACP + Acetylated Alginate (rxn13806)
- Acetyl-ACP + UDP-N-acetyl-D-mannosamine (2NAc3N) acid <=> ACP + UDP-N-acetyl-D-manosamine (2NAc3NAc) acid (rxn13913)
- H+ + Malonate + Acetyl-ACP <=> Acetate + Malonyl-acyl-carrierprotein- (rxn14087, EC 2.3.1.187)
- Malonyl-acyl-carrierprotein- + Acetyl-ACP <=> CO2 + Acetoacetyl-ACP + All-ACPs (rxn27545, EC 2.3.1.41)
- 5 NADPH + 2 S-Adenosyl-L-methionine + 7 H+ + 4 Malonyl-acyl-carrierprotein- + Acetyl-ACP <=> 2 H2O + 5 NADP + 4 CO2 + 2 S-Adenosyl-homocysteine + 4 ACP + (3S,4R,6E,8R,9S)-3,9-dihydroxy-4,8-dimethyldec-6-enoyl-[acp] (rxn44417)
- H2O + Acetyl-ACP + MupA-Product <=> H+ + ACP + MupH-Product (rxn44607)
- H+ + Malonyl-acyl-carrierprotein- + Acetyl-ACP <=> CO2 + ACP + 3-oxobutanoyl-[ACP] (rxn51443)
- H2O + Acetyl-ACP + 3-oxobutanoyl-[ACP] <=> H+ + ACP + (3S)-hydroxy-3-methylglutaryl-[ACP] (rxn53384)
- H2O + Acetyl-ACP <=> Acetate + H+ + ACP (rxn57992)